A mathematical model (Mus musculus)

Compartments: cytoplasm (size 1) GO:0005737; nucleus (size 1) GO:0005634

Species
- IkBalpha [cytoplasm]: initial 0.1; UniProt Q9Z1E3 Nfkbia
- NFkB [cytoplasm]: initial 0.1; UniProt P25799 Nfkb1
- IkBalpha_NFkB [cytoplasm]: initial 0; UniProt Q9Z1E3 Nfkbia; UniProt P25799 Nfkb1
- IkBbeta [cytoplasm]: initial 0; UniProt Q60778 Nfkbib
- IkBbeta_NFkB [cytoplasm]: initial 0; UniProt P25799 Nfkb1; UniProt Q60778 Nfkbib
- IkBeps [cytoplasm]: initial 0; UniProt O54910 Nfkbie
- IkBeps_NFkB [cytoplasm]: initial 0; UniProt P25799 Nfkb1; UniProt O54910 Nfkbie
- IKK_IkBalpha [cytoplasm]: initial 0; UniProt Q9Z1E3 Nfkbia; UniProt Q60680 Chuk; UniProt O88522 Ikbkg; UniProt O88351 Ikbkb
- IKK_IkBalpha_NFkB [cytoplasm]: initial 0; UniProt P25799 Nfkb1; UniProt Q9Z1E3 Nfkbia; UniProt Q60680 Chuk; UniProt O88522 Ikbkg; UniProt O88351 Ikbkb
- IKK [cytoplasm]: initial 0; UniProt Q60680 Chuk; UniProt O88522 Ikbkg; UniProt O88351 Ikbkb
- IKK_IkBbeta [cytoplasm]: initial 0; UniProt Q60778 Nfkbib; UniProt Q60680 Chuk; UniProt O88522 Ikbkg; UniProt O88351 Ikbkb
- IKK_IkBbeta_NFkB [cytoplasm]: initial 0; UniProt P25799 Nfkb1; UniProt Q60778 Nfkbib; UniProt O88522 Ikbkg; UniProt O88351 Ikbkb; UniProt Q60680 Chuk
- IKK_IkBeps [cytoplasm]: initial 0; UniProt O54910 Nfkbie; UniProt Q60680 Chuk; UniProt O88522 Ikbkg; UniProt O88351 Ikbkb
- IKK_IkBeps_NFkB [cytoplasm]: initial 0; UniProt P25799 Nfkb1; UniProt Q60680 Chuk; UniProt O88522 Ikbkg; UniProt O88351 Ikbkb; UniProt O54910 Nfkbie
- NFkB_nuc [nucleus]: initial 0.001; UniProt P25799 Nfkb1
- IkBalpha_nuc [nucleus]: initial 0; UniProt Q9Z1E3 Nfkbia
- IkBalpha_nuc_NFkB_nuc [nucleus]: initial 0; UniProt P25799 Nfkb1; UniProt Q9Z1E3 Nfkbia
- IkBbeta_nuc [nucleus]: initial 0; UniProt Q60778 Nfkbib
- IkBbeta_nuc_NFkB_nuc [nucleus]: initial 0; UniProt P25799 Nfkb1; UniProt Q60778 Nfkbib
- IkBeps_nuc [nucleus]: initial 0; UniProt O54910 Nfkbie
- IkBalpha_transcript [nucleus]: initial 0
- IkBbeta_transcript [nucleus]: initial 0
- IkBeps_transcript [nucleus]: initial 0
- IkBeps_nuc_NFkB_nuc [nucleus]: initial 0; UniProt P25799 Nfkb1; UniProt O54910 Nfkbie

Reactions
1. NFkB-IkBalpha complex formation: NFkB [cytoplasm] + IkBalpha [cytoplasm] <=> IkBalpha_NFkB [cytoplasm]
   rate = cytoplasm * (a4 * IkBalpha * NFkB - d4 * IkBalpha_NFkB)
   GO:0005515
2. NFkB-IkBbeta complex formation: NFkB [cytoplasm] + IkBbeta [cytoplasm] <=> IkBbeta_NFkB [cytoplasm]
   rate = cytoplasm * (a5 * IkBbeta * NFkB - d5 * IkBbeta_NFkB)
   GO:0005515
3. NFkB-IkBeps complex formation: NFkB [cytoplasm] + IkBeps [cytoplasm] <=> IkBeps_NFkB [cytoplasm]
   rate = cytoplasm * (a6 * IkBeps * NFkB - d6 * IkBeps_NFkB)
   GO:0005515
4. NFkB-binary IKK IkBalpha complex formation: NFkB [cytoplasm] + IKK_IkBalpha [cytoplasm] <=> IKK_IkBalpha_NFkB [cytoplasm]
   rate = cytoplasm * (a4 * IKK_IkBalpha * NFkB - d4 * IKK_IkBalpha_NFkB)
   GO:0005515, GO:0043623
5. IkBalpha degradation: IKK_IkBalpha_NFkB [cytoplasm] => NFkB [cytoplasm] + IKK [cytoplasm]
   rate = cytoplasm * r4 * IKK_IkBalpha_NFkB
   EC 2.7.11.10, GO:0044257
6. NFkB binary IKK IkBbeta complex formation: NFkB [cytoplasm] + IKK_IkBbeta [cytoplasm] <=> IKK_IkBbeta_NFkB [cytoplasm]
   rate = cytoplasm * (a5 * IKK_IkBbeta * NFkB - d5 * IKK_IkBbeta_NFkB)
   GO:0005515, GO:0043623
7. IkBbeta degradation: IKK_IkBbeta_NFkB [cytoplasm] => NFkB [cytoplasm] + IKK [cytoplasm]
   rate = cytoplasm * r5 * IKK_IkBbeta_NFkB
   EC 2.7.11.10, GO:0044257
8. NFkB binary IKK IkBeps complex formation: NFkB [cytoplasm] + IKK_IkBeps [cytoplasm] <=> IKK_IkBeps_NFkB [cytoplasm]
   rate = cytoplasm * (a6 * IKK_IkBeps * NFkB - d6 * IKK_IkBeps_NFkB)
   GO:0005515, GO:0043623
9. IkBeps degradation: IKK_IkBeps_NFkB [cytoplasm] => NFkB [cytoplasm] + IKK [cytoplasm]
   rate = cytoplasm * r6 * IKK_IkBeps_NFkB
   EC 2.7.11.10, GO:0044257
10. IkBalpha degradation: IkBalpha_NFkB [cytoplasm] => NFkB [cytoplasm]
   rate = cytoplasm * deg4 * IkBalpha_NFkB
   GO:0044257
11. IkBbeta degradation: IkBbeta_NFkB [cytoplasm] => NFkB [cytoplasm]
   rate = cytoplasm * deg4 * IkBbeta_NFkB
   GO:0044257
12. IkBeps degradation: IkBeps_NFkB [cytoplasm] => NFkB [cytoplasm]
   rate = cytoplasm * deg4 * IkBeps_NFkB
   GO:0044257
13. NFkB translocation: NFkB [cytoplasm] <=> NFkB_nuc [nucleus]
   rate = cytoplasm * k1 * NFkB - nucleus * k01 * NFkB_nuc
   GO:0000060
14. NFkB-IkBalpha complex formation: NFkB_nuc [nucleus] + IkBalpha_nuc [nucleus] <=> IkBalpha_nuc_NFkB_nuc [nucleus]
   rate = nucleus * (a4 * IkBalpha_nuc * NFkB_nuc - d4 * IkBalpha_nuc_NFkB_nuc)
   GO:0005515, GO:0043623
15. NFkB-IkBbeta complex formation: NFkB_nuc [nucleus] + IkBbeta_nuc [nucleus] <=> IkBbeta_nuc_NFkB_nuc [nucleus]
   rate = nucleus * (a5 * IkBbeta_nuc * NFkB_nuc - d5 * IkBbeta_nuc_NFkB_nuc)
   GO:0005515, GO:0043623
16. NFkB-IkBeps complex formation: NFkB_nuc [nucleus] + IkBeps_nuc [nucleus] <=> IkBeps_nuc_NFkB_nuc [nucleus]
   rate = nucleus * (a6 * IkBeps_nuc * NFkB_nuc - d6 * IkBeps_nuc_NFkB_nuc)
   GO:0005515, GO:0043623
17. IkBalpha transcription: (nothing) => IkBalpha_transcript [nucleus]
   rate = nucleus * tr2a
   GO:0006351
18. IkBalpha inducible transcription: (nothing) => IkBalpha_transcript [nucleus]
   modifier: NFkB_nuc [nucleus] (raises the rate)
   rate = nucleus * tr2 * NFkB_nuc^2
   GO:0006351
19. IkBalpha transcript degradation: IkBalpha_transcript [nucleus] => (nothing)
   rate = nucleus * tr3 * IkBalpha_transcript
   GO:0006402
20. IkBbeta transcription: (nothing) => IkBbeta_transcript [nucleus]
   rate = nucleus * tr2b
   GO:0006351
21. IkBbeta transcript degradation: IkBbeta_transcript [nucleus] => (nothing)
   rate = nucleus * tr3 * IkBbeta_transcript
   GO:0006402
22. IkBeps transcription: (nothing) => IkBeps_transcript [nucleus]
   rate = nucleus * tr2e
   GO:0006351
23. IkBeps transcript degradation: IkBeps_transcript [nucleus] => (nothing)
   rate = nucleus * tr3 * IkBeps_transcript
   GO:0006402
24. IKK-IkBalpha complex formation: IKK [cytoplasm] + IkBalpha [cytoplasm] <=> IKK_IkBalpha [cytoplasm]
   rate = cytoplasm * (a1 * IkBalpha * IKK - d1 * IKK_IkBalpha)
   GO:0005515, GO:0043623
25. IkBalpha synthesis: (nothing) => IkBalpha [cytoplasm]
   modifier: IkBalpha_transcript [nucleus] (raises the rate)
   rate = nucleus * tr1 * IkBalpha_transcript
   GO:0006412
26. IkBalpha degradation: IkBalpha [cytoplasm] => (nothing)
   rate = cytoplasm * deg1 * IkBalpha
   GO:0044257
27. IkBalpha translocation: IkBalpha [cytoplasm] <=> IkBalpha_nuc [nucleus]
   rate = cytoplasm * tp1 * IkBalpha - nucleus * tp2 * IkBalpha_nuc
   GO:0000060
28. IKK-IkBbeta complex formation: IKK [cytoplasm] + IkBbeta [cytoplasm] <=> IKK_IkBbeta [cytoplasm]
   rate = cytoplasm * (a2 * IkBbeta * IKK - d2 * IKK_IkBbeta)
   GO:0005515, GO:0043623
29. IkBbeta synthesis: (nothing) => IkBbeta [cytoplasm]
   modifier: IkBbeta_transcript [nucleus] (raises the rate)
   rate = nucleus * tr1 * IkBbeta_transcript
   GO:0006412
30. IkBbeta degradation: IkBbeta [cytoplasm] => (nothing)
   rate = cytoplasm * deg1 * IkBbeta
   GO:0044257
31. IkBbeta translocation: IkBbeta [cytoplasm] <=> IkBbeta_nuc [nucleus]
   rate = cytoplasm * 0.5 * tp1 * IkBbeta - nucleus * 0.5 * tp2 * IkBbeta_nuc
   GO:0000060
32. IKK-IkBeps complex formation: IKK [cytoplasm] + IkBeps [cytoplasm] <=> IKK_IkBeps [cytoplasm]
   rate = cytoplasm * (a3 * IkBeps * IKK - d3 * IKK_IkBeps)
   GO:0005515, GO:0043623
33. IkBeps synthesis: (nothing) => IkBeps [cytoplasm]
   modifier: IkBeps_transcript [nucleus] (raises the rate)
   rate = nucleus * tr1 * IkBeps_transcript
   GO:0006412
34. IkBeps degradation: IkBeps [cytoplasm] => (nothing)
   rate = cytoplasm * deg1 * IkBeps
   GO:0044257
35. IkBeps translocation: IkBeps [cytoplasm] <=> IkBeps_nuc [nucleus]
   rate = cytoplasm * 0.5 * tp1 * IkBeps - nucleus * 0.5 * tp2 * IkBeps_nuc
   GO:0000060
36. IKK-binary IkBalpha NFkB complex formation: IKK [cytoplasm] + IkBalpha_NFkB [cytoplasm] <=> IKK_IkBalpha_NFkB [cytoplasm]
   rate = cytoplasm * (a7 * IKK * IkBalpha_NFkB - d1 * IKK_IkBalpha_NFkB)
   GO:0043623, GO:0005515
37. IkBalpha_NFkB translocation: IkBalpha_nuc_NFkB_nuc [nucleus] => IkBalpha_NFkB [cytoplasm]
   rate = nucleus * k2 * IkBalpha_nuc_NFkB_nuc
   GO:0006611
38. IKK binary IkBbeta NFkB complex formation: IKK [cytoplasm] + IkBbeta_NFkB [cytoplasm] <=> IKK_IkBbeta_NFkB [cytoplasm]
   rate = cytoplasm * (a8 * IKK * IkBbeta_NFkB - d2 * IKK_IkBbeta_NFkB)
   GO:0005515, GO:0043623
39. IkBbeta_NFkB translocation: IkBbeta_nuc_NFkB_nuc [nucleus] => IkBbeta_NFkB [cytoplasm]
   rate = nucleus * k2_IkBbeta_nuc_NFkB_nuc * (fr_after_trigger + flag_for_after_trigger) * IkBbeta_nuc_NFkB_nuc
   with k2_IkBbeta_nuc_NFkB_nuc = 0.0069
   GO:0006611
40. IKK binary IkBeps NFkB complex formation: IKK [cytoplasm] + IkBeps_NFkB [cytoplasm] <=> IKK_IkBeps_NFkB [cytoplasm]
   rate = cytoplasm * (a9 * IKK * IkBeps_NFkB - d3 * IKK_IkBeps_NFkB)
   GO:0005515, GO:0043623
41. IkBeps_NFkB translocation: IkBeps_nuc_NFkB_nuc [nucleus] => IkBeps_NFkB [cytoplasm]
   rate = nucleus * 0.5 * k2_eps * IkBeps_nuc_NFkB_nuc
   GO:0006611
42. IkBalpha degradation: IKK_IkBalpha [cytoplasm] => IKK [cytoplasm]
   rate = cytoplasm * r1 * IKK_IkBalpha
   EC 2.7.11.10, GO:0044257
43. IkBbeta degradation: IKK_IkBbeta [cytoplasm] => IKK [cytoplasm]
   rate = cytoplasm * r2 * IKK_IkBbeta
   EC 2.7.11.10, GO:0044257
44. IkBeps degradation: IKK_IkBeps [cytoplasm] => IKK [cytoplasm]
   rate = cytoplasm * r3 * IKK_IkBeps
   EC 2.7.11.10, GO:0044257
45. IKK consumption: IKK [cytoplasm] => (nothing)
   rate = cytoplasm * k02 * IKK

Rules and equations
- Total_IkBbeta = IkBbeta + IkBbeta_NFkB + IKK_IkBbeta + IKK_IkBbeta_NFkB
- Total_IkBeps = IkBeps + IkBeps_NFkB + IKK_IkBeps + IKK_IkBeps_NFkB
- Total_IkBalpha = IkBalpha + IkBalpha_NFkB + IKK_IkBalpha + IKK_IkBalpha_NFkB
- Total_NFkBn = IkBbeta_nuc_NFkB_nuc + NFkB_nuc
- d(fr_after_trigger)/dt = trigger_value * (-0.5) / (1 + time - 2000)^2

Parameters
a4 = 30; d4 = 0.03; a5 = 30; d5 = 0.03; a6 = 30; d6 = 0.03; r4 = 1.224; r5 = 0.45; r6 = 0.66; deg4 = 0.00135; k1 = 5.4; k01 = 0.0048
tr2a = 9.25e-05; tr2 = 0.99; tr3 = 0.0168; tr2b = 0; tr2e = 0; a1 = 1.35; d1 = 0.075; tr1 = 0.2448; deg1 = 0.00678; tp1 = 0.018; tp2 = 0.012; a2 = 0.36
d2 = 0.105; a3 = 0.54; d3 = 0.105; a7 = 11.1; k2 = 0.828; a8 = 2.88; k2_beta = 0.624; a9 = 4.2; k2_eps = 0.624; r1 = 0.2442; r2 = 0.09; r3 = 0.132
k02 = 0.0072; trigger_value = 0; fr = 1; fr_after_trigger = 0.5; flag_for_after_trigger = 0.5

Events
- event_0000001: when time >= 2000 and trigger_value = 0, set IKK = 0.1, trigger_value = 1, flag_for_after_trigger = 0

This is Hoffmann2002_KnockOut_IkBNFkB_Signaling (BioModels BIOMD0000000139).

Organism: Mus musculus
Publication: PMID 12424381
Annotated as: KEGG mmu04660, GO:0007249

The model corresponds to the knock out model of beta-/-, epsilon -/- and reproduces the upper panel in Fig 2C. In order to reproduce the other knock out models the transcription rate of the species that are not present must be set to zero and the rate of the one that is present must be set as seven times its corresponding value for the wild type model. This is done so as to compensate for the loss of other isoforms. Model was successfully tested on MathSBML.